Organism: Homo sapiens

Complexes listed under this subunit:
- PHF12, [this subunit] [PDB; PDB:2lkm]
- MRGBP, [this subunit] [PDB; PDB:2n1d]
- PALB2 x2, [this subunit] x2 [PDB; PDB:7s4a]
- [this subunit] x2 [PDB; PDB:2f5j, PDB:2f5k, PDB:2aql]
- ASH1L x2, [this subunit] x2 [PDB; PDB:6ago, PDB:6ine]
- MAF2 complex: KAT8, [this subunit] [CORUM, Compleat; PMID 12397079]
- MRG15-PAM14-RB complex: RB1, [this subunit], MRFAP1 [CORUM, Compleat; PMID 12397079, 11500496]

Subunit: MORF4L1